Pathway figure: Wnt signaling pathways
Paper: microRNA regulation of Wnt signaling pathways in development and disease. Jia L. Song, et al. Cell Signal. ;27(7):1380-1391. PMC4437805, F1
Possible Homo sapiens genes, matched automatically to the figure's text: LRP6, LRP5, RYK, GSK3B, RHOA, RAC1, CTNNB1, NOTUM

Caption: Wnt signaling pathways. a) In canonical Wnt pathway, β-catenin is normally degraded by the destruction complex composed of Axin, APC, CK1, and GSK3β. Upon Wnt ligand binding to the frizzled (FZ/FDZ) and LRP5/6 co-receptor, disheveled (Dsh/Dvl) disassembles the β-catenin destruction complex, resulting in an accumulation of β-catenin that can enter the nucleus. In conjunction with TCF/LEF, β-catenin transcriptionally activates target genes. In non-canonical Wnt/Planar cell polarity pathway (Wnt/PCP), its activation is mediated by Wnt ligand binding to the FZ/FDZ and co-receptors Ror1, Ror2, or Ryk. Wnt/PCP is mediated by small GTPases RhoA and Rac1 to activate JNK and ROCK pathways, respectively, resulting in actin remodeling events. In Wnt/Ca2+pathway, the activation of FZ/FDZ is mediated by disheveled and heterotrimetic G-proteins. Calcium release activates PKC, calcineurin, and CamKII that activates cell migration. b) Wnt proteins are N-glycosylated and lipid modified by the oligosacchary transferase complex and acyltransferase Porcupine within the endoplasmic reticulum (ER), respectively. Wnts are then engaged by Wntless (Wls) for secretory pathway transit and extracellular secretion. Wnt-Wls complex is transferred from ER to Golgi in COP II regulated vesicles, and from the Golgi to extracellular matrix in secretory vesicles [,]. Secretion mechanisms of Wnts are not completely understood; however, it has been reported that Heparan Sulfate Proteoglycans (HSPGs) are involved in Wnt stabilization in extracellular matrix []. After secretion, the Wnt ligand may be enzymatically inactivated by Tiki1 or Notum. Tiki1 is a protease that cleaves the amino terminal residues of Wnt [], and Notum removes an essential palmitoleate moiety from Wnt []. Functional Wnts are then targeted to their receptors (FZ/FZD) via one of the proposed models mentioned in the text. Following extracellular release of Wnts, Wls is routed to multicellular vesicles for lysosomal degradation or shuttled back to the Golgi by retromer mediated targeting [–]. Golgi targeted Wls is transported to the ER by ADP-Ribosylation Factor family proteins (ARF) regulated COP I vesicles and Endoplasmic Reticulum-Golgi Intermediate Compartment protein 2 (ERGIC2) for subsequent rounds of loading ([]; EMS and SST, unpublished).
